Prolonged TLR9 activation leads to increased MyD88 activation
Key event relationship 2429, AOP-Wiki
Upstream event: Prolonged TLR9 activation
Downstream event: increased MyD88 activation

Part of:
- Dysregulated prolonged Toll Like Receptor 9 (TLR9) activation leading to Multi Organ Failure involving Acute Respiratory Distress Syndrome (ARDS) (AOP 377)